Histone deacetylase inhibitors and cell death
Histone deacetylase inhibitors and cell death. Jing Zhang, et al. Cell Mol Life Sci. ;71(20):3885-3901. PMC4414051, F1

So far, induction of apoptosis is the predominant route of HDACi-induced cell death. HDACi-mediated apoptosis is initiated by the hyperacetylation of histone and non-histone proteins: Core histone hyperacetylation results in an open chromatin that frequently correlates with gene activation. Non-histone protein acetylation can promote the induction of apoptosis by modulating protein function through altering their stability, cellular localization, and protein nucleotide /protein-protein interactions. In particular, A series of transcription factors (including NF-κB, p53, and signal transducers and activators of transcription – STATs) are directly acetylated by HDACi , which augments their capacity to bind DNA and selectively modulate the expression of apoptotic genes. Through the combined effects on histone and non-histone acetylation, HDACi activates either extrinsic pathway (such as up-regulation of death receptors and/or ligand expression) and (or) intrinsic pathway (such as decreased expression of anti-apoptotic proteins Bcl2, Bcl-xL and enhanced expression of pro-apoptotic proteins Bax, Bak) to induce apoptosis. HDACi can augment p21 expression in tumor cells, which can influence the decision of tumor cells to undergo apoptosis and/or cell cycle arrest following HDACi treatment. Moreover, HDACi-treatment causes the generation of reactive oxygen species (ROS) through Trx down-regulation to possibly initiate or enhance apoptotic signalling in tumor cells. More recently, HDACi have been shown to induce tumor cell death with morphological features of autophagy, although there are doubts regarding the importance of autophagy and the pro-survival/ pro-death function of autophagy in regulating the anti-tumor responses of HDACi. Several signaling pathways including ROS regulate HDACi-mediated autophagy. Another possibility is that HDACi may induce necrosis in tumor cells.

Automatic matches of the figure's words to Homo sapiens gene names (unchecked): HDAC4, HDAC6, HDAC1, HDAC3, HDAC9, HDAC2, HDAC8, HDAC5, HDAC7, HDAC10, SIRT1, SIRT2, SIRT3, SIRT4, SIRT5, SIRT6, SIRT7, HDAC11, H1-0, H1-1, H1-2, H1-3, H1-4, H1-5, H1-6, H1-7, H1-8, H1-10, H2AB1, H2AJ, H2AZ2, H2AX, MACROH2A1, MACROH2A2, H2AZ1, H2AC1, H2AC6, H2AC7, H2AC12, H2AC14, H2AC21, H2AC20, H2AC25, H2BC1, H2BC3, H2BC5, H2BC9, H2BC11, H2BC12, H2BC13, H2BC14, H2BC15, H2BC17, H2BC18, H2BC19P, H2BC20P, H2BC21, H2BC26, H2BC12L, H2BW2, H2BW1, H3-4, H3-5, H4C7, TP53, TP63, TP73, CDKN1A, TCEAL1, NSG1, H3P16, TXN, VAC14
